Different mechanisms of crosstalk between pancreatic ductal adenocarcinoma (PDAC) cancer cells and cancer-associated fibroblasts (CAFs)
Crosstalk between Tumor and Stromal Cells in Pancreatic Ductal Adenocarcinoma. Nadine Sperb, et al. Int J Mol Sci. 2020 Aug;21(15):5486. PMC7432853, F2

Different mechanisms of crosstalk between pancreatic ductal adenocarcinoma (PDAC) cancer cells and cancer-associated fibroblasts (CAFs). (A) Communication between PDAC cancer cells harboring mutant KRASG12D and CAFs can occur via a reciprocal signaling network. (B) PDAC cancer cells with mutant p53 (p53 mut), which exhibit persistent activation of signal transducer and activator of transcription 3 (STAT3) and enhanced activity of the nuclear factor-κB (NF-κB) signaling pathway, influence CAFs in a paracrine manner or through exosome secretion, stimulating the deposition of extracellular matrix (ECM). (C) CAFs can also secrete paracrine factors acting on cancer cells that lead to an upregulation of mitogen-activated protein kinase (MAPK) and STAT3 signaling and finally to PDAC progression and chemoresistance. Both CAF-secreted factors and direct PDAC–CAF interactions can further induce PDAC stem cell features, thereby promoting self-renewal capacity and invasiveness. Abbreviations: sonic hedgehog (SHH); insulin-like growth factor 1 (IGF1); insulin-like growth factor 1 receptor (IGFR1); growth arrest-specific gene 6 (GAS6); tumor necrosis factor-alpha (TNF-α); transforming growth factor-beta (TGF-β); leukemia inhibitory factor (LIF).

Possible Homo sapiens genes, matched automatically to the figure's text: AKT1, AXL, IGF1, GAS6, SHH, NODAL, LIF
